Left side:
- N-dodecanoyl-(4R)-hydroxysphinganine [N-dodecanoylphytosphingosine]: CHEBI:78001; formula C30H61NO4, charge 0; SMILES CCCCCCCCCCCCCC[C@@H](O)[C@@H](O)[C@H](CO)NC(=O)CCCCCCCCCCC
- H2O [water]: CHEBI:15377; formula H2O, charge 0; SMILES O
Right side:
- (4R)-hydroxysphinganine [phytosphingosine(1+)]: CHEBI:64124; formula C18H40NO3, charge 1; SMILES CCCCCCCCCCCCCC[C@@H](O)[C@@H](O)[C@@H]([NH3+])CO
- dodecanoate: CHEBI:18262; formula C12H23O2, charge -1; SMILES CCCCCCCCCCCC(=O)[O-]
Reaction SMILES (left to right): CCCCCCCCCCCCCC[C@@H](O)[C@@H](O)[C@H](CO)NC(=O)CCCCCCCCCCC.[H]O[H]>>CCCCCCCCCCCCCC[C@@H](O)[C@@H](O)[C@@H]([NH3+])CO.CCCCCCCCCCCC(=O)[O-]
Status: approved, chemically balanced.

Enzymes curated in Swiss-Prot (8 proteins, 8 organisms):
- Homo sapiens (Human): ASAH1, Acid ceramidase (Q13510; physiological direction right-to-left; experimental; PMID:12764132)
- Balaenoptera acutorostrata scammoni (North Pacific minke whale) (Balaenoptera davidsoni): ASAH1, Acid ceramidase (A0A383ZFX3; physiological direction right-to-left; by similarity)
- Bos taurus (Bovine): ASAH1, Acid ceramidase (Q17QB3; physiological direction right-to-left; by similarity)
- Heterocephalus glaber (Naked mole rat): ASAH1, Acid ceramidase (A0A0P6JG37; by similarity)
- Macaca fascicularis (Crab-eating macaque) (Cynomolgus monkey): ASAH1, Acid ceramidase (Q60HH4; physiological direction right-to-left; by similarity)
- Mus musculus (Mouse): Asah1, Acid ceramidase (Q9WV54; physiological direction right-to-left; by similarity)
- Pan troglodytes (Chimpanzee): ASAH1, Acid ceramidase (A5A6P2; physiological direction right-to-left; by similarity)
- Rattus norvegicus (Rat): Asah1, Acid ceramidase (Q6P7S1; physiological direction right-to-left; by similarity)

Literature: PMID:12764132

These participants make up RHEA:41303: N-dodecanoyl-(4R)-hydroxysphinganine + H2O = (4R)-hydroxysphinganine + dodecanoate
Specific form of: an N-acyl-(4R)-4-hydroxysphinganine + H2O = (4R)-hydroxysphinganine + a fatty acid (RHEA:33555)
